Pathway figure: An illustration showcasing insulin binding to its receptor activates IRS1, which leads to subsequent Akt pathway activation
Paper: Herbal Medicines in the Management of Diabetes Mellitus: Plants, Bioactive Compounds, and Mechanisms of Action. Jamil Atef Chahrour, et al. Biomolecules. 2025 Dec;15(12). PMC12731053, F1
Automatic matches of the figure's words to Homo sapiens gene names (unchecked): IRS1, NFKB1, PDK1, PDPK1, AKT1, AKT2, AKT3, MAPK1, MAPK3, MAPK11, MAPK12, MAPK13, MAPK14, MAPK8, MAPK9, MAPK10, EPHB2, SLC2A1, AGER, MOK

Caption: An illustration showcasing insulin binding to its receptor activates IRS1, which leads to subsequent Akt pathway activation. Activated Akt initiates three major cascades: 1—glycogen synthase kinase activation, 2—MAPK/ERK activation, 3—GLUT-4 translocation. Moreover, ROS and AGE inhibit IRS1 activation and disrupt insulin signaling
